Kinetic measurements of one enzymatic reaction
Methanobacterium formicicum: formate dehydrogenase (EC 1.17.1.9).
  forward direction; pH 7.5; Km(Coenzyme F0) 0.000135 M, concentration(unknown compound) 0.003 mg/ml, concentration(Formate) 0.013 M, Vmax 2.5e-05 katal g^-1, concentration(Coenzyme F0) 1.5e-05 to 4.9e-05 M
  forward direction; pH 7.5; Vmax 0.0001183 katal g^-1, concentration(Coenzyme F0) 1.5e-05 to 4.9e-05 M, concentration(unknown compound) 0.003 mg/ml, Km(Coenzyme F0) 0.00016 M, concentration(Formate) 0.013 M
  forward direction; pH 7.5; Km(Coenzyme F0) 0.00016 M, Vmax 0.0001217 katal g^-1, concentration(Formate) 0.013 M, concentration(Coenzyme F0) 1.5e-05 to 4.9e-05 M, concentration(unknown compound) 0.003 mg/ml
  forward direction; pH 7.5; concentration(Formate) 0.013 M, Vmax 0.0001117 katal g^-1, concentration(unknown compound) 0.003 mg/ml, concentration(Coenzyme F0) 1.5e-05 to 4.9e-05 M, Km(Coenzyme F0) 0.00015 M

Reaction: Formate + Coenzyme F0 <-> CO2 + Reduced coenzyme F0 (SABIO-RK)